Relations of Homo sapiens LCE1B in Comparative Toxicogenomics Database, through Pathway Commons

LCE1B is affected by (-)-demecolcine [PMID 23649840]; Arsenic [PMID 32525701]; Lactic Acid [PMID 30851411]; N(alpha)-methyl-L-tryptophan [PMID 31054353]; Nicotine [PMID 23825647]; Vincristine [PMID 23649840]; all-trans-retinoic acid [PMID 25240866]; arsenite(3-) [PMID 23974009]; benzo[a]pyrene [PMID 27901495]; bis(2-chloroethyl) sulfide [PMID 25102026]; cisplatin [PMID 27392435]; ethyl methanesulfonate [PMID 23649840]; formaldehyde [PMID 23649840]; methyl methanesulfonate [PMID 23649840].